# NRF1 (nuclear respiratory factor 1)

Organism: Homo sapiens
Source: CollecTRI2
Regulator class: DNA-binding transcription factor
Content: signed links from curated resources and from text mining of abstracts (ExTRI2); counts in brackets are statements of an increase or a decrease

Activated targets (119):
- IRF3 (interferon regulatory factor 3): ExTRI2, NTNU Curated; PMID 22464952
- OGG1 (8-oxoguanine DNA glycosylase): ExTRI2; PMID 20732986, 33423158
- KIF17 (kinesin family member 17): ExTRI2, NTNU Curated; PMID 21172391, 23762210
- SYT1 (synaptotagmin 1): ExTRI2; PMID 33475136
- CDK4 (cyclin dependent kinase 4): ExTRI2; PMID 35441887
- TAT (tyrosine aminotransferase): ExTRI2; PMID 1348057
- SQSTM1 (sequestosome 1): ExTRI2; PMID 37658135
- CASP2 (caspase 2): ExTRI2; PMID 35441887
- NAT10 (N-acetyltransferase 10): ExTRI2; PMID 37914704
- MS4A6A (membrane spanning 4-domains A6A): ExTRI2; PMID 29179108
- FUNDC1 (FUN14 domain containing 1): ExTRI2 (2 up, 0 down); PMID 33554448
- MT1X (metallothionein 1X): ExTRI2; PMID 18826952
- GALNT3 (polypeptide N-acetylgalactosaminyltransferase 3): ExTRI2, TRRUST; PMID 10626815, 12720548
- MT2A (metallothionein 2A): ExTRI2, NTNU Curated; PMID 18826952, 34679746
- LEP (leptin): ExTRI2 (2 up, 0 down); PMID 23963458
- EIF2A (eukaryotic translation initiation factor 2A): ExTRI2; PMID 9856992, 8034649, 2584221, 9933616
- H6PD (hexose-6-phosphate dehydrogenase/glucose 1-dehydrogenase): ExTRI2; PMID 35441887
- COX4I1 (cytochrome c oxidase subunit 4I1): ExTRI2 (2 up, 0 down); PMID 18077450, 37456842, 23085505, 21064266
- ACKR3 (atypical chemokine receptor 3): ExTRI2 (2 up, 0 down); PMID 20068066
- ACTB (actin beta): ExTRI2; PMID 34097680
- SOD2 (superoxide dismutase 2): ExTRI2; PMID 26045757
- MALAT1 (metastasis associated lung adenocarcinoma transcript 1): ExTRI2; PMID 29487387
- PRKAA1 (protein kinase AMP-activated catalytic subunit alpha 1): ExTRI2; PMID 20599696
- CAMKK2 (calcium/calmodulin dependent protein kinase kinase 2): ExTRI2; PMID 28467933
- CYP19A1 (cytochrome P450 family 19 subfamily A member 1): ExTRI2; PMID 28624767
- CD274 (CD274 molecule): ExTRI2 (2 up, 0 down); PMID 33462141, 37985752
- CXCR4 (C-X-C motif chemokine receptor 4): ExTRI2, TRRUST, GEREDB (17 up, 1 down); PMID 10381170, 20068066, 28903152, 31322174, 9379028, 30209167, 29801148, 30486409 and 1 more
- TFAM (transcription factor A, mitochondrial): ExTRI2 (28 up, 0 down); PMID 16230352, 15126285, 18666547, 22580151, 17707600, 17179207, 20438809, 22865514 and 23 more
- SLC2A4 (solute carrier family 2 member 4): ExTRI2, GEREDB (3 up, 0 down); PMID 12958173, 18222924, 30888859, 28263745
- GSS (glutathione synthetase): ExTRI2; PMID 15890065, 10601325
- HSPA5 (heat shock protein family A (Hsp70) member 5): ExTRI2; PMID 31861550
- NUP62 (nucleoporin 62): ExTRI2; PMID 29535191
- SLC46A1 (solute carrier family 46 member 1): ExTRI2, TRRUST, SIGNOR (7 up, 0 down); PMID 20724482, 30914440
- ENOX1 (ecto-NOX disulfide-thiol exchanger 1): ExTRI2, SIGNOR, NTNU Curated (4 up, 0 down); PMID 23939472
- COX8A (cytochrome c oxidase subunit 8A): ExTRI2 (3 up, 0 down); PMID 19144849, 19166514, 19615412, 23871830, 24576410, 25245478
- GCLC (glutamate-cysteine ligase catalytic subunit): ExTRI2, GEREDB (4 up, 1 down); PMID 15988009, 34679746, 24024152, 20805060, 10751553
- FXR2 (FMR1 autosomal homolog 2): ExTRI2, TRRUST, DoRothEA_A (3 up, 0 down); PMID 16886907, 24250222
- FDXR (ferredoxin reductase): ExTRI2; PMID 26492917
- VSNL1 (visinin like 1): ExTRI2, GOA; PMID 19674972
- LPCAT1 (lysophosphatidylcholine acyltransferase 1): ExTRI2 (2 up, 0 down); PMID 37875967
- TFE3 (transcription factor binding to IGHM enhancer 3): ExTRI2; PMID 34345304, 34784933
- XBP1 (X-box binding protein 1): ExTRI2; PMID 31861550
- SIRT6 (sirtuin 6): ExTRI2; PMID 20816089
- CDH2 (cadherin 2): ExTRI2; PMID 36738378
- GRIN1 (glutamate ionotropic receptor NMDA type subunit 1): ExTRI2 (3 up, 0 down); PMID 27983596, 19144849, 21172391, 34938159, 21064266, 23871830, 23085505
- ATG5 (autophagy related 5): ExTRI2; PMID 34458153
- SCO2 (synthesis of cytochrome C oxidase 2): ExTRI2; PMID 37456842
- NFE2L1 (NFE2 like bZIP transcription factor 1): ExTRI2; PMID 34489413
- CYCS (cytochrome c, somatic): ExTRI2, NTNU Curated (18 up, 0 down); PMID 12533512, 16908542, 17099248, 17273866, 2166701, 24250222, 22408605, 8253388 and 8 more
- METTL3 (methyltransferase 3, N6-adenosine-methyltransferase complex catalytic subunit): ExTRI2 (3 up, 0 down); PMID 37735974
- GRIA2 (glutamate ionotropic receptor AMPA type subunit 2): ExTRI2 (7 up, 0 down); PMID 19166514, 28800112, 25245478, 24576410, 9712644, 21172391, 21064266, 14618102
- COX6C (cytochrome c oxidase subunit 6C): ExTRI2 (3 up, 0 down); PMID 22580151, 28800112, 28164673
- BRCA1 (BRCA1 DNA repair associated): ExTRI2 (2 up, 0 down); PMID 21609478
- TMPRSS2 (transmembrane serine protease 2): ExTRI2; PMID 24466341
- TDP1 (tyrosyl-DNA phosphodiesterase 1): ExTRI2 (5 up, 0 down); PMID 28993637
- GRIN2B (glutamate ionotropic receptor NMDA type subunit 2B): ExTRI2 (3 up, 0 down); PMID 27983596, 19144849, 34938159, 21172391, 21064266, 23762210, 23871830, 23085505
- GABARAPL1 (GABA type A receptor associated protein like 1): ExTRI2 (2 up, 0 down); PMID 37658135
- ATG7 (autophagy related 7): ExTRI2 (3 up, 0 down); PMID 34458153, 29908161
- GHRH (growth hormone releasing hormone): ExTRI2; PMID 33431871
- GRM2 (glutamate metabotropic receptor 2): ExTRI2 (2 up, 0 down); PMID 36280709
- HMOX1 (heme oxygenase 1): ExTRI2 (3 up, 0 down); PMID 34679746, 12059978, 20805060, 31861550, 23360430
- SPAST (spastin): ExTRI2, TRRUST, SIGNOR, NTNU Curated (4 up, 0 down); PMID 22574173
- GRM1 (glutamate metabotropic receptor 1): ExTRI2 (2 up, 0 down); PMID 36280709
- GABRB1 (gamma-aminobutyric acid type A receptor subunit beta1): ExTRI2; PMID 30186109
- CAV1 (caveolin 1): ExTRI2 (3 up, 0 down); PMID 35704676, 36253854
- TBXAS1 (thromboxane A synthase 1): NTNU Curated; PMID 14565864
- CAPNS1 (calpain small subunit 1): ExTRI2, TRRUST, DoRothEA_A (5 up, 0 down); PMID 18234454, 21233487
- PLK4 (polo like kinase 4): ExTRI2 (2 up, 0 down); PMID 24071582
- CASP8 (caspase 8): ExTRI2; PMID 33913583
- MSH2 (mutS homolog 2): ExTRI2 (3 up, 0 down); PMID 36972660, 35441887
- EDN1 (endothelin 1): ExTRI2 (2 up, 0 down); PMID 34257425, 34580424
- GABPB1 (GA binding protein transcription factor subunit beta 1): ExTRI2 (3 up, 0 down); PMID 21609478
- DUSP6 (dual specificity phosphatase 6): ExTRI2; PMID 35441887
- GPX1 (glutathione peroxidase 1): ExTRI2; PMID 34679746, 34045966
- MEF2A (myocyte enhancer factor 2A): ExTRI2 (3 up, 0 down); PMID 18222924, 28263745, 12958173, 28467933
- TOMM22 (translocase of outer mitochondrial membrane 22): ExTRI2; PMID 22580151
- NQO1 (NAD(P)H quinone dehydrogenase 1): ExTRI2, TRRUST (6 up, 1 down); PMID 11035254, 8962164, 11013233, 34679746, 20805060, 23360430
- ALAS1 (5'-aminolevulinate synthase 1): ExTRI2 (3 up, 0 down); PMID 8093450, 20561910
- UCP2 (uncoupling protein 2): ExTRI2; PMID 21980456
- CYP1A1 (cytochrome P450 family 1 subfamily A member 1): ExTRI2 (4 up, 0 down); PMID 31470059, 36948362
- PRDX2 (peroxiredoxin 2): ExTRI2; PMID 21051700
- EIF2S2 (eukaryotic translation initiation factor 2 subunit beta): ExTRI2, NTNU Curated; PMID 24250222, 10634932, 9933616
- PINK1 (PTEN induced kinase 1): ExTRI2 (5 up, 0 down); PMID 31862413, 24250222, 33933661
- EIF2AK3 (eukaryotic translation initiation factor 2 alpha kinase 3): ExTRI2; PMID 31861550
- GPX3 (glutathione peroxidase 3): ExTRI2; PMID 34045966
- MT1A (metallothionein 1A): NTNU Curated; PMID 18826952
- PRDX4 (peroxiredoxin 4): ExTRI2; PMID 21051700
- PSMD2 (proteasome 26S subunit ubiquitin receptor, non-ATPase 2): ExTRI2 (2 up, 0 down); PMID 24998528
- FMR1 (fragile X messenger ribonucleoprotein 1): ExTRI2, HTRI, TRRUST, SIGNOR, DoRothEA_A (9 up, 0 down); PMID 16886907, 11058604, 16500891, 15175277, 9302255, 9328468, 24250222, 18782566
- SLC19A1 (solute carrier family 19 member 1): ExTRI2 (7 up, 0 down); PMID 32543769, 37981683
- NFE2L2 (NFE2 like bZIP transcription factor 2): ExTRI2 (2 up, 1 down); PMID 30628711, 27780242, 17609210, 20805060
- TNF (tumor necrosis factor): ExTRI2, CytReg (3 up, 0 down); PMID 9826775, 9580677
- PLAG1 (PLAG1 zinc finger): ExTRI2; PMID 24466341
- PRDX5 (peroxiredoxin 5): ExTRI2, TRRUST, DoRothEA_A (6 up, 0 down); PMID 21051700, 17937766
- SDHB (succinate dehydrogenase complex iron sulfur subunit B): ExTRI2, TRRUST; PMID 9492280, 18252725
- GPX2 (glutathione peroxidase 2): ExTRI2; PMID 34045966
- NOS1 (nitric oxide synthase 1): ExTRI2, NTNU Curated; PMID 19615412, 21064266, 21172391
- VDAC1 (voltage dependent anion channel 1): ExTRI2; PMID 32810507
- UCP1 (uncoupling protein 1): ExTRI2, GEREDB (4 up, 0 down); PMID 17397829, 33826782
- SOD1 (superoxide dismutase 1): ExTRI2 (2 up, 1 down); PMID 26045757, 34045966, 34679746, 33582931
- HERPUD1 (homocysteine inducible ER protein with ubiquitin like domain 1): ExTRI2 (4 up, 0 down); PMID 25637874
- ATP1B1 (ATPase Na+/K+ transporting subunit beta 1): ExTRI2 (2 up, 0 down); PMID 23048038
- COX6A1 (cytochrome c oxidase subunit 6A1): ExTRI2, TRRUST, GEREDB; PMID 10773445, 15276212
- GRM8 (glutamate metabotropic receptor 8): ExTRI2 (2 up, 0 down); PMID 36280709
- POTEF (POTE ankyrin domain family member F): ExTRI2 (2 up, 0 down); PMID 34097680
- PSMC4 (proteasome 26S subunit, ATPase 4): ExTRI2; PMID 21911472
- PARK7 (Parkinsonism associated deglycase): ExTRI2; PMID 35441887, 24250222
- TFB2M (transcription factor B2, mitochondrial): ExTRI2, SIGNOR (5 up, 0 down); PMID 15684387, 18666547, 21568860
- USP9X (ubiquitin specific peptidase 9 X-linked): ExTRI2; PMID 28088524
- ADIPOQ (adiponectin, C1Q and collagen domain containing): ExTRI2, GEREDB (2 up, 0 down); PMID 17827403
- IDE (insulin degrading enzyme): ExTRI2, TRRUST, GOA (6 up, 0 down); PMID 22870279, 27983596
- SYN1 (synapsin I): ExTRI2 (3 up, 0 down); PMID 19301426
- E2F1 (E2F transcription factor 1): ExTRI2, NTNU Curated (3 up, 1 down); PMID 10634932, 35448958, 30128822
- CIDEA (cell death inducing DFFA like effector a): ExTRI2, GEREDB (2 up, 0 down); PMID 18794372
- IL1RN (interleukin 1 receptor antagonist): CytReg; PMID 21454555
- ZEB1 (zinc finger E-box binding homeobox 1): ExTRI2; PMID 36738378
- GCLM (glutamate-cysteine ligase modifier subunit): ExTRI2 (3 up, 1 down); PMID 34679746, 24024152, 20805060, 31861550
- RAB4A (RAB4A, member RAS oncogene family): ExTRI2 (2 up, 0 down); PMID 31805010
- CD47 (CD47 molecule): ExTRI2, NTNU Curated (3 up, 0 down); PMID 14747477, 15992771, 24250222, 29050218

Repressed targets (40):
- ACACA (acetyl-CoA carboxylase alpha): NTNU Curated; PMID 20599696
- ACACB (acetyl-CoA carboxylase beta): ExTRI2, GEREDB (0 up, 8 down); PMID 20599696
- ACTA1 (actin alpha 1, skeletal muscle): ExTRI2 (0 up, 2 down); PMID 34977500, 35985685
- AGER (advanced glycosylation end-product specific receptor): ExTRI2; PMID 36974812
- AR (androgen receptor): ExTRI2 (5 up, 1 down); PMID 24466341
- ATP1A1 (ATPase Na+/K+ transporting subunit alpha 1): ExTRI2; PMID 23048038
- BAX (BCL2 associated X, apoptosis regulator): ExTRI2 (0 up, 3 down); PMID 28624767, 33913583, 26202310
- BCL2 (BCL2 apoptosis regulator): ExTRI2 (2 up, 2 down); PMID 36738378, 22500024, 26202310, 21478407
- BID (BH3 interacting domain death agonist): ExTRI2; PMID 33913583
- BIK (BCL2 interacting killer): ExTRI2; PMID 22500024
- BMI1 (BMI1 proto-oncogene, polycomb ring finger): ExTRI2; PMID 22932898
- BRK1 (BRICK1 subunit of SCAR/WAVE actin nucleating complex): ExTRI2, SIGNOR (0 up, 4 down); PMID 23939472
- CALB2 (calbindin 2): ExTRI2 (1 up, 1 down); PMID 26848772, 38038422
- CASP3 (caspase 3): ExTRI2 (0 up, 3 down); PMID 28624767, 26202310, 33913583
- CASP9 (caspase 9): ExTRI2 (0 up, 2 down); PMID 28624767, 33913583
- CCN5 (cellular communication network factor 5): ExTRI2; PMID 34977500
- CDH1 (cadherin 1): ExTRI2; PMID 32273945, 35985685
- CDKN2B (cyclin dependent kinase inhibitor 2B): ExTRI2; PMID 34070531
- COX17 (cytochrome c oxidase copper chaperone COX17): ExTRI2, GEREDB (2 up, 1 down); PMID 11997103
- CYP4A11 (cytochrome P450 family 4 subfamily A member 11): ExTRI2; PMID 15738389
- DKK3 (dickkopf Wnt signaling pathway inhibitor 3): ExTRI2 (0 up, 2 down); PMID 37402316
- DSPP (dentin sialophosphoprotein): ExTRI2, NTNU Curated (1 up, 3 down); PMID 15308669
- EZH2 (enhancer of zeste 2 polycomb repressive complex 2 subunit): ExTRI2; PMID 22932898
- FN1 (fibronectin 1): ExTRI2 (0 up, 2 down); PMID 27634749
- GRIN2A (glutamate ionotropic receptor NMDA type subunit 2A): ExTRI2 (1 up, 1 down); PMID 34938159, 32499508, 19144849
- GSTK1 (glutathione S-transferase kappa 1): ExTRI2; PMID 37730054
- HIF1A (hypoxia inducible factor 1 subunit alpha): ExTRI2 (1 up, 1 down); PMID 35569770, 30628711, 27491637
- HMGB1 (high mobility group box 1): ExTRI2; PMID 36974812
- KEAP1 (kelch like ECH associated protein 1): ExTRI2 (1 up, 1 down); PMID 20805060, 29487387
- NOS2 (nitric oxide synthase 2): ExTRI2; PMID 22809900, 19615412
- PPARG (peroxisome proliferator activated receptor gamma): ExTRI2 (0 up, 3 down); PMID 31931283
- PRDX3 (peroxiredoxin 3): ExTRI2, TRRUST (4 up, 1 down); PMID 21051700, 33582931
- SLC7A11 (solute carrier family 7 member 11): ExTRI2, NTNU Curated (0 up, 4 down); PMID 25092871
- SMAD4 (SMAD family member 4): ExTRI2 (0 up, 2 down); PMID 34070531, 32273945
- SMAD7 (SMAD family member 7): ExTRI2; PMID 34977500
- STAR (steroidogenic acute regulatory protein): ExTRI2 (3 up, 2 down); PMID 31028793, 28146428, 28624767
- STAT1 (signal transducer and activator of transcription 1): ExTRI2; PMID 32941182
- TGFB1 (transforming growth factor beta 1): ExTRI2 (0 up, 2 down); PMID 34977500
- TRIM59 (tripartite motif containing 59): ExTRI2; PMID 31883458
- USF1 (upstream transcription factor 1): ExTRI2; PMID 20599696

Targets with no sign in the literature, given a positive sign by the database's default rules (93):
- ABCB6 (ATP binding cassette subfamily B member 6 (LAN blood group)): ExTRI2; PMID 29416681
- ABCC1 (ATP binding cassette subfamily C member 1 (ABCC1 blood group)): ExTRI2; PMID 2166701
- AP2B1 (adaptor related protein complex 2 subunit beta 1): ExTRI2; PMID 35704676, 34580424
- APBB2 (amyloid beta precursor protein binding family B member 2): ExTRI2; PMID 27983596
- APLP1 (amyloid beta precursor like protein 1): ExTRI2; PMID 27983596
- ASZ1 (ankyrin repeat, SAM and basic leucine zipper domain containing 1): ExTRI2; PMID 28754714
- ATF6 (activating transcription factor 6): ExTRI2; PMID 27920251
- ATP1A3 (ATPase Na+/K+ transporting subunit alpha 3): ExTRI2; PMID 23048038
- AVPR2 (arginine vasopressin receptor 2): ExTRI2; PMID 22105178, 18048642
- CAT (catalase): ExTRI2; PMID 34679746
- COX5B (cytochrome c oxidase subunit 5B): ExTRI2; PMID 8806766
- CPOX (coproporphyrinogen oxidase): NTNU Curated; PMID 24576410
- CS (citrate synthase): ExTRI2; PMID 16531567
- CTNNB1 (catenin beta 1): ExTRI2; PMID 32273945
- DDB2 (damage specific DNA binding protein 2): ExTRI2; PMID 30128822
- DDI1 (DDI proteasomal shuttling factor 1): ExTRI2; PMID 30287392
- DNM1L (dynamin 1L): ExTRI2; PMID 36734290
- DPYSL2 (dihydropyrimidinase like 2): ExTRI2; PMID 27983596
- E2F3 (E2F transcription factor 3): ExTRI2; PMID 30128822
- E2F6 (E2F transcription factor 6): ExTRI2; PMID 24250222, 15257658
- EGFR (epidermal growth factor receptor): ExTRI2; PMID 30128822
- EHMT1 (euchromatic histone lysine methyltransferase 1): ExTRI2; PMID 31350280
- EIF2S1 (eukaryotic translation initiation factor 2 subunit alpha): ExTRI2, NTNU Curated; PMID 24250222, 27983596
- EIF5B (eukaryotic translation initiation factor 5B): NTNU Curated; PMID 10634932
- ENO1 (enolase 1): ExTRI2; PMID 27983596
- FGFR1 (fibroblast growth factor receptor 1): ExTRI2; PMID 30128822
- FZD10 (frizzled class receptor 10): ExTRI2; PMID 32273945
- GABPA (GA binding protein transcription factor subunit alpha): ExTRI2; PMID 11167019
- GLB1 (galactosidase beta 1): ExTRI2; PMID 11134350
- GLRX (glutaredoxin): ExTRI2; PMID 37735974
- GPAM (glycerol-3-phosphate acyltransferase, mitochondrial): ExTRI2; PMID 9108165
- GPR37 (G protein-coupled receptor 37): ExTRI2; PMID 24250222
- GRB2 (growth factor receptor bound protein 2): ExTRI2; PMID 30128822
- GRIN2C (glutamate ionotropic receptor NMDA type subunit 2C): NTNU Curated; PMID 19144849
- GRIN3A (glutamate ionotropic receptor NMDA type subunit 3A): ExTRI2; PMID 19144849
- GSK3B (glycogen synthase kinase 3 beta): ExTRI2; PMID 30128822, 37402316
- GSR (glutathione-disulfide reductase): ExTRI2; PMID 34679746
- HBG1 (hemoglobin subunit gamma 1): ExTRI2; PMID 9195958
- HPCA (hippocalcin): ExTRI2; PMID 19674972
- HPCAL1 (hippocalcin like 1): ExTRI2; PMID 19674972
- HPCAL4 (hippocalcin like 4): ExTRI2; PMID 19674972
- IGF1R (insulin like growth factor 1 receptor): ExTRI2; PMID 30128822
- KIF1A (kinesin family member 1A): ExTRI2; PMID 21172391
- LDHA (lactate dehydrogenase A): ExTRI2; PMID 12149506
- LEF1 (lymphoid enhancer binding factor 1): ExTRI2; PMID 32273945
- MAPK1 (mitogen-activated protein kinase 1): ExTRI2; PMID 30128822
- MAPT (microtubule associated protein tau): ExTRI2; PMID 27983596, 24250222
- MELTF (melanotransferrin): ExTRI2; PMID 30287392
- MGMT (O-6-methylguanine-DNA methyltransferase): ExTRI2; PMID 33801310
- MIR378A (microRNA 378a): ExTRI2; PMID 32120345
- MIR502 (microRNA 502): ExTRI2; PMID 32660514
- MMP9 (matrix metallopeptidase 9): ExTRI2; PMID 32273945
- MT1E (metallothionein 1E): ExTRI2; PMID 34679746
- NCALD (neurocalcin delta): ExTRI2; PMID 19674972
- NNAT (neuronatin): ExTRI2; PMID 37400769
- NOS3 (nitric oxide synthase 3): ExTRI2; PMID 19615412
- NR3C1 (nuclear receptor subfamily 3 group C member 1): ExTRI2; PMID 22491064
- NSUN2 (NOP2/Sun RNA methyltransferase 2): ExTRI2; PMID 33858292
- OSCP1 (organic solute carrier partner 1): ExTRI2; PMID 37962027, 21803736
- PAICS (phosphoribosylaminoimidazole carboxylase and phosphoribosylaminoimidazolesuccinocarboxamide synthase): ExTRI2; PMID 9108165
- PAXIP1 (PAX interacting protein 1): ExTRI2; PMID 27983596
- PIK3CD (phosphatidylinositol-4,5-bisphosphate 3-kinase catalytic subunit delta): ExTRI2; PMID 30128822
- PIK3R1 (phosphoinositide-3-kinase regulatory subunit 1): ExTRI2; PMID 30128822
- PIK3R3 (phosphoinositide-3-kinase regulatory subunit 3): ExTRI2; PMID 30128822
- PPA1 (inorganic pyrophosphatase 1): ExTRI2; PMID 37549601
- PPARGC1A (PPARG coactivator 1 alpha): ExTRI2; PMID 27780242, 21376232
- PPRC1 (PPARG related coactivator 1): ExTRI2; PMID 16908542
- PSEN2 (presenilin 2): ExTRI2; PMID 27983596
- PSENEN (presenilin enhancer, gamma-secretase subunit): ExTRI2; PMID 27983596, 24250222
- PSMB6 (proteasome 20S subunit beta 6): ExTRI2; PMID 21536885
- PTEN (phosphatase and tensin homolog): ExTRI2; PMID 32273945
- PTGS1 (prostaglandin-endoperoxide synthase 1): ExTRI2; PMID 22105178, 18048642
- PVR (PVR cell adhesion molecule): ExTRI2; PMID 10777530
- RELA (RELA proto-oncogene, NF-kB subunit): ExTRI2; PMID 35770638
- RHOA (ras homolog family member A): ExTRI2; PMID 36920182
- RPS6KB2 (ribosomal protein S6 kinase B2): ExTRI2; PMID 30128822
- SDHA (succinate dehydrogenase complex flavoprotein subunit A): ExTRI2; PMID 18252725
- SDHD (succinate dehydrogenase complex subunit D): ExTRI2; PMID 18252725
- SHC2 (SHC adaptor protein 2): ExTRI2; PMID 30128822
- SNRPN (small nuclear ribonucleoprotein polypeptide N): ExTRI2, TRRUST; PMID 16116039
- SYVN1 (synoviolin 1): ExTRI2; PMID 30287392
- TCF4 (transcription factor 4): ExTRI2; PMID 32273945
- TFB1M (transcription factor B1, mitochondrial): ExTRI2; PMID 18666547, 24368311
- TGFBR1 (transforming growth factor beta receptor 1): ExTRI2; PMID 35933548
- TMEM33 (transmembrane protein 33): ExTRI2; PMID 34487377
- TOMM20 (translocase of outer mitochondrial membrane 20): ExTRI2; PMID 17300881
- TOMM34 (translocase of outer mitochondrial membrane 34): ExTRI2, TRRUST; PMID 18364745, 24250222
- TP53 (tumor protein p53): ExTRI2; PMID 32273945
- USP19 (ubiquitin specific peptidase 19): ExTRI2; PMID 35613680
- WNT5A (Wnt family member 5A): ExTRI2; PMID 32273945
- WNT7B (Wnt family member 7B): ExTRI2; PMID 30128822
- ZFX (zinc finger protein X-linked): ExTRI2; PMID 35186953
- ZNF106 (zinc finger protein 106): ExTRI2; PMID 15656981
